Reaction: H+ + NADPH + Dodecenoyl-CoA <-> NADP+ + Lauroyl-CoA (SABIO-RK)
MetaNetX Reaction: MNXR133613

Homo sapiens: enoyl-[acyl-carrier-protein] reductase (NADPH, B-specific) (EC 1.3.1.10), FASN (P49327). Source: Substrate recognition by the human fatty-acid synthase (PMID 16215233).
  - Dodecenoyl-CoA + NADPH => Lauroyl-CoA + NADP+; rate law Michaelis-Menten; recombinant; pH 7, 25 °C; Km(NADPH) 0.00054 ± 0.0003 M, concentration(Dodecenoyl-CoA) 2.5e-05 M, concentration(NADPH) 0.0001 to 0.0008 M, kcat/Km(NADPH) 333.3 ± 333.3 M^-1 s^-1, kcat 0.2167 ± 0.08333 s^-1, concentration(unknown compound) 2e-08 to 1.6e-07 M
  - NADPH + Dodecenoyl-CoA => NADP+ + Lauroyl-CoA; rate law Michaelis-Menten; recombinant; pH 7, 25 °C; kcat/Km(Dodecenoyl-CoA) 3.333e+04 ± 1.667e+04 M^-1 s^-1, concentration(unknown compound) 2e-08 M, concentration(Dodecenoyl-CoA) 6.25e-06 to 0.0002 M, Km(Dodecenoyl-CoA) 7e-06 ± 1e-06 M, kcat 0.2167 ± 0.08333 s^-1, concentration(NADPH) 0.0001 M
Staphylococcus aureus: enoyl-[acyl-carrier-protein] reductase (NADPH, A-specific) (EC 1.3.1.39), fabI (Q2FZQ3). Source: Mechanism and inhibition of saFabI, the enoyl reductase from Staphylococcus aureus (PMID 18335995).
  - H+ + NADPH + Dodecenoyl-CoA => NADP+ + Lauroyl-CoA; rate law Michaelis-Menten; recombinant; pH 7.8, 25 °C; kcat/Km(Dodecenoyl-CoA) 1.333e+04 ± 1667 M^-1 s^-1, Km(Dodecenoyl-CoA) 2.41e-05 ± 2.5e-06 M, kcat 0.3 ± 0.01333 s^-1, concentration(NADPH) 0.0003 M, concentration(unknown compound) 5e-08 M